NPFFR1: pathway-derived functional interactions
Reactome functional interaction network. Organism: Homo sapiens.

- NPFFR1 is acted on by [catalysis, shared input] CYSLTR1, CYSLTR2.
- NPFFR1 is functionally linked, without direction, to [same complex, shared input] GNA11, GNA14, GNA15, GNAQ, GNB1, GNG2, NPFF.